Regulon: Cobalamin regulon
Organism: Thermosipho africanus TCF52B
Source: RegPrecise 3
Regulator type: RNA regulatory element
Size: 32 genes in 3 operons
Method: comparative genomics reconstruction; positions are relative to the first gene's start codon
Biological process: Cobalamin biosynthesis
Effector: Adenosylcobalamin
Regulator family: RF00174
Regulog: Cobalamin - Thermotogales

Regulated operons:
Operon cobT-cobU-THA_1044-cobS-cbiP-cbiB-cobD-btuR
  Element: AATATAGAAAACCAT... at -602 (score 112)
  cobT (THA_1046): Nicotinate-nucleotide--dimethylbenzimidazole phosphoribosyltransferase (EC 2.4.2.21)
  cobU (THA_1045): Adenosylcobinamide-phosphate guanylyltransferase (EC 2.7.7.62)
  THA_1044: Putative xylose isomerase domain protein
  cobS (THA_1043): Cobalamin synthase
  cbiP (THA_1042): Cobyric acid synthase
  cbiB (THA_1041): Adenosylcobinamide-phosphate synthase
  cobD (THA_1040): L-threonine 3-O-phosphate decarboxylase (EC 4.1.1.81)
  btuR (THA_1039): Cob(I)alamin adenosyltransferase (EC 2.5.1.17)
Operon btuF-btuC
  Element: CTATTTGCAGCAACT... at -241 (score 96.6)
  btuF (THA_254): Vitamin B12 ABC transporter, B12-binding component BtuF
  btuC (THA_255): Vitamin B12 ABC transporter, permease component BtuC
Operon cobT-cbiX-cbiC-cbiD-cbiE-cbiT-cbiL-cbiF-cbiG-cbiH-cbiJ-hemA-hemC-cysG-hemB-cysG1-hemL-cbiM-cbiN-cbiQ-cbiO-THA_1086
  Element: ATAATGTTAACACCT... at -244 (score 131.2)
  cobT (THA_1065): Nicotinate-nucleotide--dimethylbenzimidazole phosphoribosyltransferase (EC 2.4.2.21)
  cbiX (THA_1066): Sirohydrochlorin cobaltochelatase (EC 4.99.1.3)
  cbiC (THA_1067): Cobalt-precorrin-8x methylmutase (EC 5.4.1.2)
  cbiD (THA_1068): Cobalt-precorrin-6 synthase, anaerobic
  cbiE (THA_1069): Cobalt-precorrin-6y C5-methyltransferase (EC 2.1.1.-)
  cbiT (THA_1070): Cobalt-precorrin-6y C15-methyltransferase [decarboxylating] (EC 2.1.1.-)
  cbiL (THA_1071): Cobalt-precorrin-2 C20-methyltransferase (EC 2.1.1.130)
  cbiF (THA_1072): Cobalt-precorrin-4 C11-methyltransferase (EC 2.1.1.133)
  cbiG (THA_1073): Cobalamin biosynthesis protein CbiG
  cbiH (THA_1074): Cobalt-precorrin-3b C17-methyltransferase
  cbiJ (THA_1075): Cobalt-precorrin-6x reductase (EC 1.3.1.54)
  hemA (THA_1076): Glutamyl-tRNA reductase (EC 1.2.1.70)
  hemC (THA_1077): Porphobilinogen deaminase (EC 2.5.1.61)
  cysG (THA_1078): cobA
  hemB (THA_1079): Porphobilinogen synthase (EC 4.2.1.24)
  cysG1 (THA_1080): Precorrin-2 oxidase (EC 1.3.1.76) / Sirohydrochlorin ferrochelatase (EC 4.99.1.4)
  hemL (THA_1081): Glutamate-1-semialdehyde aminotransferase (EC 5.4.3.8)
  cbiM (THA_1082): Substrate-specific component CbiM of cobalt ECF transporter
  cbiN (THA_1083): Additional substrate-specific component CbiN of cobalt ECF transporter
  cbiQ (THA_1084): Transmembrane component CbiQ of energizing module of cobalt ECF transporter
  cbiO (THA_1085): ATPase component CbiO of energizing module of cobalt ECF transporter
  THA_1086: Putative ATP binding protein
